Organism: Cereibacter sphaeroides (strain ATCC 17023 / DSM 158 / JCM 6121 / CCUG 31486 / LMG 2827 / NBRC 12203 / NCIMB 8253 / ATH 2.4.1.) (Rhodobacter sphaeroides)

Member: Anhydro-N-acetylmuramic acid kinase, gene anmK (RHOS4_10840), UniProt Q3J3I2, EC 2.7.1.170
  1,6-anhydro-N-acetyl-beta-muramate + ATP + H2O = N-acetyl-D-muramate 6-phosphate + ADP + H(+) [RHEA:24952]
  Function: Catalyzes the specific phosphorylation of 1,6-anhydro-N-acetylmuramic acid (anhMurNAc) with the simultaneous cleavage of the 1,6-anhydro ring, generating MurNAc-6-P. Is required for the utilization of anhMurNAc either imported from the medium or derived from its own cell wall murein, and thus plays a role in cell wall recycling.
  Evidence for the pathway: by sequence model

Pathway: peptidoglycan recycling (cell wall biogenesis) in Cereibacter sphaeroides (strain ATCC 17023 / DSM 158 / JCM 6121 / CCUG 31486 / LMG 2827 / NBRC 12203 / NCIMB 8253 / ATH 2.4.1.) (Rhodobacter sphaeroides).
